Target: TAS1R3
Organism: Homo sapiens
Identifier: Q7RTX0
Protein name: Taste receptor type 1 member 3

Regulation collected from pathway and interaction resources:
1. Signalling regulators without a cited paper, each inhibits TAS1R3: AKT3 [KEGG]
2. Signalling regulators without a cited paper, each activates TAS1R3: EPHB2, MAPK1, PRKACA, TNFSF15 [KEGG]
3. CEBPB (CCAAT/enhancer-binding protein beta) induces transcription of TAS1R3 [ExTRI, GEREDB, NTNU.Curated; PMID 17928076]
4. GLI3 (Transcription activator GLI3) represses transcription of TAS1R3 [Pavlidis2021; PMID 29415007]
5. Binding partners, no direction known: CPN1 [KEGG]; CPN2 [KEGG]; CYP11B1 [KEGG]; CYP11B2 [KEGG]; CYP17A1 [KEGG]; HEBP1 [KEGG]; LCT [KEGG]; NCEH1 [KEGG]; NFE2L2 [KEGG]; POMC [KEGG]; STAR [KEGG]

Intercellular roles and location: cell surface, extracellular, intracellular, plasma membrane, plasma membrane transmembrane, receptor, transmembrane